Rimsulfuron
KEGG compound C10952

[Properties]
Formula: C14H17N5O7S2
Exact mass: 431.0569
Mol weight: 431.4441

[Classification]
Pesticides > Pesticides > Herbicides > Sulfonylurea herbicides

[Cross-references]
CAS: 122931-48-0
PubChem: 13135
ChEBI: 8866
NIKKAJI: J646.756C
